microRNA: hsa-miR-520a-5p
Species: Homo sapiens
Database: miRTarBase
Content: experimentally tested microRNA to target interactions; genes are those of the organism named

Weak evidence from HITS-CLIP, PMID 19536157 (11):
ELF5, HNF4A, KCNH1, LRRC20, NLGN2, PRKRIP1, SPOPL, TM4SF18, TRABD2A, TRIM66, ZNF35

Weak evidence from HITS-CLIP, PMID 23313552 (7):
- RNF38 (ring finger protein 38)
- TEX261 (testis expressed 261)
- PSMB7 (proteasome 20S subunit beta 7)
- USP5 (ubiquitin specific peptidase 5)
- OTUD5 (OTU deubiquitinase 5)
- RPF2 (ribosome production factor 2 homolog)
- ADAT1 (adenosine deaminase tRNA specific 1)

Weak evidence from HITS-CLIP, PMID 23824327 (38):
AFF2 AGMO AGO3 ALDH5A1 ARHGAP26 BACE2 C2CD2L CD59 CNNM3 FADS1 FOXO3 GNG12 GPM6B GRIN2B IGF1R JPH2 KCNJ5-AS1 KIAA1549 LZIC MAP1LC3B MDGA2 MON1B NEK9 NOL10 ONECUT1
PCDH19 PEX26 PRKCB RASGRP1 REEP2 RXRA S100A7A SHPK SYNGAP1 TACC1 TMEM213 TTLL12 ZNF274

Weak evidence from HITS-CLIP, PMID 24906430 (1):
- APBB2 (amyloid beta precursor protein binding family B member 2)

Weak evidence from HITS-CLIP, PMID 27418678 (1):
PPM1N

Weak evidence from PAR-CLIP, PMID 20371350 (6):
- ATF7IP (activating transcription factor 7 interacting protein)
- BTF3L4 (basic transcription factor 3 like 4)
- CSDE1 (cold shock domain containing E1)
- MIDN (midnolin)
- PLPBP (pyridoxal phosphate binding protein)
- RPS26 (ribosomal protein S26)

Weak evidence from PAR-CLIP, PMID 21572407 (3):
GOSR1, MXD1, TAOK1

Weak evidence from PAR-CLIP, PMID 22012620 (16):
- C2CD5 (C2 calcium dependent domain containing 5)
- CCSAP (centriole, cilia and spindle associated protein)
- CELF1 (CUGBP Elav-like family member 1)
- HOMEZ (homeobox and leucine zipper encoding)
- IL12RB2 (interleukin 12 receptor subunit beta 2)
- IL17REL (interleukin 17 receptor E like)
- NELFE (negative elongation factor complex member E)
- PLEK (pleckstrin)
- RBM4B (RNA binding motif protein 4B)
- SAR1B (secretion associated Ras related GTPase 1B)
- SLC12A7 (solute carrier family 12 member 7)
- TPD52L3 (TPD52 like 3)
- TRIM13 (tripartite motif containing 13)
- VAV3 (vav guanine nucleotide exchange factor 3)
- ZNF582 (zinc finger protein 582)
- ZNF827 (zinc finger protein 827)

Weak evidence from PAR-CLIP, PMID 22100165 (4):
ALG8, ELP2, GPR63, SELENON

Weak evidence from PAR-CLIP, PMID 22291592 (2):
SEMA7A, TBC1D19

Weak evidence from PAR-CLIP, PMID 23446348 (2):
- EIF6 (eukaryotic translation initiation factor 6)
- INPP4A (inositol polyphosphate-4-phosphatase type I A)

Weak evidence from PAR-CLIP, PMID 23592263 (25):
ARHGAP1, BCL2L1, CALCR, CDC25B, CIAPIN1, COX10, DYNLL2, FOXL2, GXYLT1, HMGA1, HMOX1, LDB1, NCBP3, NPAT, NRXN3, PPP2R5E, RPL18A, SETD5, SGK1, SH3BP4, TSTD2, URM1, ZDHHC6, ZNF426, ZNF460

Weak evidence from PAR-CLIP, PMID 26701625 (18):
APLP2, BAP1, CDS2, CLU, FOSL1, FSCN1, GPAT4, MAP2K7, MLX, MOB3A, MPP2, NFAT5, NLRP9, PDP1, PLCG1, RBM23, SMC1A, SON

Weak evidence from PAR-CLIP, PMID 27292025 (7):
ACAD10, GPRC5C, HES6, MDC1, RAB11B, RRP7A, TPRG1L
